iTRAQ and PRM-Based Proteomic Analysis Provides New Insights into Mechanisms of Response to Triple Therapy in Patients with Rheumatoid Arthritis
iTRAQ and PRM-Based Proteomic Analysis Provides New Insights into Mechanisms of Response to Triple Therapy in Patients with Rheumatoid Arthritis. Jian Chen, et al. J Inflamm Res. 2021;14:6993-7006. PMC8694403, F3

Results from quantitative proteomic analysis verified from PRM were displayed. (A) 5 proteins including fibrinogen beta chain, testicular tissue protein Li 70, C reactive protein, serotransferrin, haptoglobin from the 13 overlapping DEPs detected via iTRAQ were confirmed by PRM and compared between responders and non-responders. The results of PRM confirmed significant differences in the expression changes of TF. (B) bioinformatics analysis showed upstream pathway of TF was associated with HIF-1 signal. (C) bioinformatics analysis showed downstream pathway of TF was associated with ferroptosis.

Text mining of the figure suggests these Homo sapiens genes: TLR4, CP, TF, SLC3A2, PRNP, STAT3, PDK1, STEAP3, GC, GSS, VHL, EGI, ATG7, ATG5, GPX4, NCOA4, EPO, TFRC, ALDOA, LPCAT3, ACSL4, CYC1, ADA
